A compound

## Properties
Formula: C18H18O
Exact mass: 250.1358
Mol weight: 250.3349

This compound is (S)-4'-Deoxyindenestrol.
KEGG compound C14542

## Cross-references
PubChem: 17395542
NIKKAJI: J988.509I
